Methylcytosine dioxygenase TET2 (gene TET2, UniProt Q4JK59, HMDBP12341); also called Protein Ayu17-449

Organism: Mus musculus
EC: 1.14.11.80
Specific function: Dioxygenase that catalyzes the conversion of the modified genomic base 5-methylcytosine (5mC) into 5-hydroxymethylcytosine (5hmC) and plays a key role in active DNA demethylation. Has a preference for 5-hydroxymethylcytosine in CpG motifs. Also mediates subsequent conversion of 5hmC into 5-formylcytosine (5fC), and conversion of 5fC to 5-carboxylcytosine (5caC). Conversion of 5mC into 5hmC, 5fC and 5caC probably constitutes the first step in cytosine demethylation. Methylation at the C5 position of cytosine bases is an epigenetic modification of the mammalian genome which plays an important role in transcriptional regulation. In addition to its role in DNA demethylation, also involved in the recruitment of the O-GlcNAc transferase OGT to CpG-rich transcription start sites of active genes, thereby promoting histone H2B GlcNAcylation by OGT.
Domains: Tet_JBP (PF12851)

Reactions:
DNA 5-methylcytosine + Oxoglutaric acid + Oxygen = DNA 5-hydroxymethylcytosine + Succinic acid + CO(2) (experimental data)

Associated metabolites:
5-Formylcytosine

Gene Ontology:
Biological process: cytosine metabolic process; hemopoiesis; liver morphogenesis; hematopoietic stem cell homeostasis; oxidative demethylation; oxidative DNA demethylation; 5-methylcytosine metabolic process; hemoglobin metabolic process; cell cycle; kidney development; positive regulation of transcription from RNA polymerase II promoter; protein O-linked glycosylation; homeostasis of number of cells; myeloid cell differentiation; histone H3-K4 trimethylation; 5-methylcytosine catabolic process; spleen development; post-embryonic development; DNA demethylation; myeloid progenitor cell differentiation
Cellular component: nucleus; nucleoplasm
Molecular function: ferrous iron binding; zinc ion binding; methylcytosine dioxygenase activity; DNA binding

References:
PMID 15489334, PMID 16141072, PMID 21183079, PMID 14621295, PMID 16722336, PMID 20639862, PMID 21057493, PMID 21803851, PMID 21723200, PMID 21778364, PMID 21817016, PMID 23353889